guanidinopropionase
Rhea reaction RHEA:75931

Enzyme classification: EC 3.5.3.17, guanidinopropionase
Equation: taurocyamine + H2O = urea + taurine
Left side:
- taurocyamine [taurocyamine zwitterion]: CHEBI:58064; formula C3H9N3O3S, charge 0; SMILES NC(=[NH2+])NCCS(=O)(=O)[O-]
- H2O [water]: CHEBI:15377; formula H2O, charge 0; SMILES O
Right side:
- urea: CHEBI:16199; formula CH4N2O, charge 0; SMILES NC(N)=O
- taurine [taurine zwitterion]: CHEBI:507393; formula C2H7NO3S, charge 0; SMILES [NH3+]CCS(=O)(=O)[O-]
Reaction SMILES (left to right): NC(=[NH2+])NCCS(=O)(=O)[O-].[H]O[H]>>NC(N)=O.[NH3+]CCS(=O)(=O)[O-]
Status: approved, chemically balanced.

Enzymes curated in Swiss-Prot (3 proteins, 3 organisms):
- Homo sapiens (Human): AGMAT, Guanidino acid hydrolase, mitochondrial (Q9BSE5; physiological direction left-to-right; experimental; PMID:36543883)
- Mus musculus (Mouse): Agmat, Guanidino acid hydrolase, mitochondrial (A2AS89; physiological direction left-to-right; by similarity)
- Rattus norvegicus (Rat): Agmat, Guanidino acid hydrolase, mitochondrial (Q0D2L3; physiological direction left-to-right; by similarity)

Literature: PMID:36543883
